# AmtR regulon

Organism: Rhodococcus opacus B4
Source: RegPrecise 3
Regulator type: Transcription factor
Regulation mode: repressor
Size: 5 genes in 2 operons
Method: comparative genomics reconstruction; positions are relative to the first gene's start codon

Regulated operons:
Operon amtR
  Site: AATATCTGTCGATCGATAGTTTTC at -171 (score 7.2)
  amtR (ROP_68870): Transcriptional regulator of urea utilization, TetR family
Operon uctT-amt1-amt2-ucaA
  Site: GAAAACTATCGATCGACAGATATT at -47 (score 6.9)
  uctT (ROP_68880): Urea carboxylase-related transporter, Amino acid permease family
  amt1 (ROP_68890): Urea carboxylase-related aminomethyltransferase (EC 2.1.2.10)
  amt2 (ROP_68900): Urea carboxylase-related aminomethyltransferase (EC 2.1.2.10)
  ucaA (ROP_68910): Urea carboxylase (EC 6.3.4.6)

Biological process: Nitrogen metabolism
Effector: GlnK-AMP, signal transduction protein
Regulator family: TetR
Regulator locus tag: ROP_68870
Regulog: AmtR - Nocardiaceae
